Reaction: H+ + NADPH + O2 + Retinoate <-> H2O + NADP+ + 4-Oxoretinoic acid (SABIO-RK)

Homo sapiens: unspecific monooxygenase (EC 1.14.14.1), CYP3A7 (P24462). Source: Identification of human cytochrome P450s involved in the formation of all-trans-retinoic acid principal metabolites (PMID 11093772).
  Retinoate + NADPH + H+ + O2 => NADP+ + 4-Oxoretinoic acid + H2O; tissue liver
Homo sapiens: unspecific monooxygenase (EC 1.14.14.1), CYP2C18 (P33260). Source: Identification of human cytochrome P450s involved in the formation of all-trans-retinoic acid principal metabolites (PMID 11093772).
  NADPH + O2 + H+ + Retinoate => H2O + NADP+ + 4-Oxoretinoic acid; tissue liver
Homo sapiens: unspecific monooxygenase (EC 1.14.14.1), CYP4A11 (Q02928). Source: Identification of human cytochrome P450s involved in the formation of all-trans-retinoic acid principal metabolites (PMID 11093772).
  Retinoate + H+ + O2 + NADPH => NADP+ + 4-Oxoretinoic acid + H2O; tissue liver